SYNJ2BP: innate immunity interactions
Curated in InnateDB. Organism: Homo sapiens.

ADRB2 interacts with SYNJ2BP (physical association). coimmunoprecipitation, epithelial cell, embryonic kidney cell line, PMID 23798571; affinity chromatography technology, PMID 23798571